Organism: Methanothrix thermoacetophila (strain DSM 6194 / JCM 14653 / NBRC 101360 / PT) (Methanosaeta thermophila)

Member: Thiamine thiazole synthase, gene thi4 (Mthe_1121), UniProt A0B880, EC 2.4.2.59
  hydrogen sulfide + glycine + NAD(+) = ADP-5-ethyl-4-methylthiazole-2-carboxylate + nicotinamide + 3 H2O + H(+) [RHEA:55704]
  Cofactors: Fe(2+)
  Evidence for the pathway: by sequence model

Pathway: thiamine diphosphate biosynthesis (cofactor biosynthesis) in Methanothrix thermoacetophila (strain DSM 6194 / JCM 14653 / NBRC 101360 / PT) (Methanosaeta thermophila).
